Pathway figure: Pathways for the supraspinal processing of pain superimposed on key elements of addiction circuitry implicated in negative emotional states
Paper: Opioids, Pain, the Brain, and Hyperkatifeia: A Framework for the Rational Use of Opioids for Pain. Joseph Shurman, et al. Pain Med. ;11(7):1092-1098. PMC2907890, F1

Caption: Pathways for the supraspinal processing of pain superimposed on key elements of addiction circuitry implicated in negative emotional states. Blue structures are involved in the “fast” processing of pain via the spinothalamic tract and arrive indirectly at the amygdala. Pink structures are involved in the “fast” processing of pain via the spinal-parabrachial-amygdala pathway and arrive directly at the amygdala. Yellow structures are involved in the “slower” cognitive processing of pain. Addiction circuitry is composed of structures involved in the three stages of the addiction cycle: binge/intoxication (ventral striatum, dorsal striatum, thalamus), withdrawal/negative affect (ventral striatum, bed nucleus of the stria terminalis, central nucleus of the amygdala; red structures), preoccupation/anticipation (prefrontal cortex, orbitofrontal cortex, hippocampus). Notice significant overlap of the supraspinal processing of pain and addiction in the amygdala. Modified with permission from [] and []. ACC = anterior cingulate cortex; AMG = amygdala; BNST = bed nucleus of the stria terminalis; DRG = dorsal root ganglion; DS = dorsal striatum; GP = globus pallidus; Hippo = hippocampus; Hyp = hypothalamus; Insula = insular cortex; OFC = orbitofrontal cortex; PAG = periaqueductal grey; PB = parabrachial nucleus; PFC = prefrontal cortex; PPC = posterior parietal cortex; S1, S2 = somatosensory cortex; SMA = supplementary motor area; Thal = thalamus; VS = ventral striatum.
